Type: synthetic organic, approved drug

Targets:
- GABAA receptor α1 subunit [GABRA1] (allosteric modulator, positive, non-selective; pEC50 7.4; human; PMID 12408715)
- GABAA receptor α2 subunit [GABRA2] (allosteric modulator, positive, non-selective; pEC50 7.9; human; PMID 12408715)
- GABAA receptor α3 subunit [GABRA3] (allosteric modulator, positive, non-selective; pEC50 7.2; human; PMID 12408715)
- GABAA receptor α5 subunit [GABRA5] (allosteric modulator, positive, non-selective; pEC50 8.0; human; PMID 12408715)

Ligand: alprazolam